DTTP biosynthesis in Yersinia pestis

Class: Pyrimidine metabolism

Member: Thymidylate synthase, gene thyA (YPO0783), UniProt Q8ZHV1, EC 2.1.1.45
  dUMP + (6R)-5,10-methylene-5,6,7,8-tetrahydrofolate = 7,8-dihydrofolate + dTMP [RHEA:12104]
  Location: Cytoplasm
  Function: Catalyzes the reductive methylation of 2'-deoxyuridine-5'-monophosphate (dUMP) to 2'-deoxythymidine-5'-monophosphate (dTMP) while utilizing 5,10-methylenetetrahydrofolate (mTHF) as the methyl donor and reductant in the reaction, yielding dihydrofolate (DHF) as a by-product. This enzymatic reaction provides an intracellular de novo source of dTMP, an essential precursor for DNA biosynthesis.
  Evidence for the pathway: by sequence model
